Curated chemical-gene interactions, Comparative Toxicogenomics Database (part 30 of 110)
Organism: Homo sapiens

- [NOG protein co-treated with Valproic Acid co-treated with the compound co-treated with 4-(5-benzo(1,3)dioxol-5-yl-4-pyridin-2-yl-1H-imidazol-2-yl)benzamide] results in increased expression of EPSTI1 mRNA (PMID 27188386)
- [NOG protein co-treated with entinostat co-treated with the compound co-treated with 4-(5-benzo(1,3)dioxol-5-yl-4-pyridin-2-yl-1H-imidazol-2-yl)benzamide] results in decreased expression of ERAP1 mRNA (PMID 27188386)
- [NOG protein co-treated with mercuric bromide co-treated with the compound co-treated with 4-(5-benzo(1,3)dioxol-5-yl-4-pyridin-2-yl-1H-imidazol-2-yl)benzamide] results in decreased expression of ERAP1 mRNA (PMID 27188386)
- [NOG protein co-treated with Panobinostat co-treated with the compound co-treated with 4-(5-benzo(1,3)dioxol-5-yl-4-pyridin-2-yl-1H-imidazol-2-yl)benzamide] results in decreased expression of ERAP1 mRNA (PMID 27188386)
- [NOG protein co-treated with p-Chloromercuribenzoic Acid co-treated with the compound co-treated with 4-(5-benzo(1,3)dioxol-5-yl-4-pyridin-2-yl-1H-imidazol-2-yl)benzamide] results in decreased expression of ERAP1 mRNA (PMID 27188386)
- [NOG protein co-treated with Phenylmercuric Acetate co-treated with the compound co-treated with 4-(5-benzo(1,3)dioxol-5-yl-4-pyridin-2-yl-1H-imidazol-2-yl)benzamide] results in decreased expression of ERAP1 mRNA (PMID 27188386)
- [NOG protein co-treated with trichostatin A co-treated with the compound co-treated with 4-(5-benzo(1,3)dioxol-5-yl-4-pyridin-2-yl-1H-imidazol-2-yl)benzamide] results in decreased expression of ERAP1 mRNA (PMID 27188386)
- [NOG protein co-treated with Valproic Acid co-treated with the compound co-treated with 4-(5-benzo(1,3)dioxol-5-yl-4-pyridin-2-yl-1H-imidazol-2-yl)benzamide] affects the expression of ERAP1 mRNA (PMID 27188386)
- [NOG protein co-treated with Phenylmercuric Acetate co-treated with the compound co-treated with 4-(5-benzo(1,3)dioxol-5-yl-4-pyridin-2-yl-1H-imidazol-2-yl)benzamide] results in decreased expression of ERBB2 mRNA (PMID 27188386)
- [NOG protein co-treated with entinostat co-treated with the compound co-treated with 4-(5-benzo(1,3)dioxol-5-yl-4-pyridin-2-yl-1H-imidazol-2-yl)benzamide] results in increased expression of ERBB3 mRNA (PMID 27188386)
- [NOG protein co-treated with Panobinostat co-treated with the compound co-treated with 4-(5-benzo(1,3)dioxol-5-yl-4-pyridin-2-yl-1H-imidazol-2-yl)benzamide] results in increased expression of ERBB3 mRNA (PMID 27188386)
- [NOG protein co-treated with trichostatin A co-treated with the compound co-treated with 4-(5-benzo(1,3)dioxol-5-yl-4-pyridin-2-yl-1H-imidazol-2-yl)benzamide] results in increased expression of ERBB3 mRNA (PMID 27188386)
- [NOG protein co-treated with Valproic Acid co-treated with the compound co-treated with 4-(5-benzo(1,3)dioxol-5-yl-4-pyridin-2-yl-1H-imidazol-2-yl)benzamide] results in increased expression of ERBB3 mRNA (PMID 27188386)
- [NOG protein co-treated with Vorinostat co-treated with the compound co-treated with 4-(5-benzo(1,3)dioxol-5-yl-4-pyridin-2-yl-1H-imidazol-2-yl)benzamide] results in increased expression of ERBB3 mRNA (PMID 27188386)
- [NOG protein co-treated with trichostatin A co-treated with the compound co-treated with 4-(5-benzo(1,3)dioxol-5-yl-4-pyridin-2-yl-1H-imidazol-2-yl)benzamide] results in decreased expression of ERC2 mRNA (PMID 27188386)
- [NOG protein co-treated with Valproic Acid co-treated with the compound co-treated with 4-(5-benzo(1,3)dioxol-5-yl-4-pyridin-2-yl-1H-imidazol-2-yl)benzamide] results in decreased expression of ERCC1 mRNA (PMID 27188386)
- [NOG protein co-treated with Valproic Acid co-treated with the compound co-treated with 4-(5-benzo(1,3)dioxol-5-yl-4-pyridin-2-yl-1H-imidazol-2-yl)benzamide] results in increased expression of ERCC5 mRNA (PMID 27188386)
- [NOG protein co-treated with trichostatin A co-treated with the compound co-treated with 4-(5-benzo(1,3)dioxol-5-yl-4-pyridin-2-yl-1H-imidazol-2-yl)benzamide] results in decreased expression of ERCC6L2 mRNA (PMID 27188386)
- [NOG protein co-treated with Valproic Acid co-treated with the compound co-treated with 4-(5-benzo(1,3)dioxol-5-yl-4-pyridin-2-yl-1H-imidazol-2-yl)benzamide] results in decreased expression of ERCC6L2 mRNA (PMID 27188386)
- [NOG protein co-treated with Valproic Acid co-treated with the compound co-treated with 4-(5-benzo(1,3)dioxol-5-yl-4-pyridin-2-yl-1H-imidazol-2-yl)benzamide] results in decreased expression of ERF mRNA (PMID 27188386)
- [NOG protein co-treated with entinostat co-treated with the compound co-treated with 4-(5-benzo(1,3)dioxol-5-yl-4-pyridin-2-yl-1H-imidazol-2-yl)benzamide] results in increased expression of ERFE mRNA (PMID 27188386)
- [NOG protein co-treated with Valproic Acid co-treated with the compound co-treated with 4-(5-benzo(1,3)dioxol-5-yl-4-pyridin-2-yl-1H-imidazol-2-yl)benzamide] results in increased expression of ERG mRNA (PMID 27188386)
- [NOG protein co-treated with mercuric bromide co-treated with the compound co-treated with 4-(5-benzo(1,3)dioxol-5-yl-4-pyridin-2-yl-1H-imidazol-2-yl)benzamide] results in decreased expression of ERICH1 mRNA (PMID 27188386)
- [NOG protein co-treated with p-Chloromercuribenzoic Acid co-treated with the compound co-treated with 4-(5-benzo(1,3)dioxol-5-yl-4-pyridin-2-yl-1H-imidazol-2-yl)benzamide] results in decreased expression of ERICH1 mRNA (PMID 27188386)
- [NOG protein co-treated with Phenylmercuric Acetate co-treated with the compound co-treated with 4-(5-benzo(1,3)dioxol-5-yl-4-pyridin-2-yl-1H-imidazol-2-yl)benzamide] results in decreased expression of ERICH1 mRNA (PMID 27188386)
- [NOG protein co-treated with mercuric bromide co-treated with the compound co-treated with 4-(5-benzo(1,3)dioxol-5-yl-4-pyridin-2-yl-1H-imidazol-2-yl)benzamide] results in increased expression of ERICH5 mRNA (PMID 27188386)
- [NOG protein co-treated with Phenylmercuric Acetate co-treated with the compound co-treated with 4-(5-benzo(1,3)dioxol-5-yl-4-pyridin-2-yl-1H-imidazol-2-yl)benzamide] results in increased expression of ERICH5 mRNA (PMID 27188386)
- [NOG protein co-treated with entinostat co-treated with the compound co-treated with 4-(5-benzo(1,3)dioxol-5-yl-4-pyridin-2-yl-1H-imidazol-2-yl)benzamide] results in decreased expression of ERLEC1P1 mRNA (PMID 27188386)
- [NOG protein co-treated with Panobinostat co-treated with the compound co-treated with 4-(5-benzo(1,3)dioxol-5-yl-4-pyridin-2-yl-1H-imidazol-2-yl)benzamide] results in decreased expression of ERLEC1P1 mRNA (PMID 27188386)
- [NOG protein co-treated with Phenylmercuric Acetate co-treated with the compound co-treated with 4-(5-benzo(1,3)dioxol-5-yl-4-pyridin-2-yl-1H-imidazol-2-yl)benzamide] results in decreased expression of ERLEC1P1 mRNA (PMID 27188386)
- [NOG protein co-treated with Valproic Acid co-treated with the compound co-treated with 4-(5-benzo(1,3)dioxol-5-yl-4-pyridin-2-yl-1H-imidazol-2-yl)benzamide] results in decreased expression of ERLEC1P1 mRNA (PMID 27188386)
- [NOG protein co-treated with Valproic Acid co-treated with the compound co-treated with 4-(5-benzo(1,3)dioxol-5-yl-4-pyridin-2-yl-1H-imidazol-2-yl)benzamide] results in decreased expression of ERMAP mRNA (PMID 27188386)
- [NOG protein co-treated with Valproic Acid co-treated with the compound co-treated with 4-(5-benzo(1,3)dioxol-5-yl-4-pyridin-2-yl-1H-imidazol-2-yl)benzamide] results in decreased expression of ERMN mRNA (PMID 27188386)
- [NOG protein co-treated with Vorinostat co-treated with the compound co-treated with 4-(5-benzo(1,3)dioxol-5-yl-4-pyridin-2-yl-1H-imidazol-2-yl)benzamide] results in increased expression of ERMN mRNA (PMID 27188386)
- [NOG protein co-treated with trichostatin A co-treated with the compound co-treated with 4-(5-benzo(1,3)dioxol-5-yl-4-pyridin-2-yl-1H-imidazol-2-yl)benzamide] results in increased expression of ERMP1 mRNA (PMID 27188386)
- [NOG protein co-treated with Valproic Acid co-treated with the compound co-treated with 4-(5-benzo(1,3)dioxol-5-yl-4-pyridin-2-yl-1H-imidazol-2-yl)benzamide] results in increased expression of ERMP1 mRNA (PMID 27188386)
- [NOG protein co-treated with Valproic Acid co-treated with the compound co-treated with 4-(5-benzo(1,3)dioxol-5-yl-4-pyridin-2-yl-1H-imidazol-2-yl)benzamide] results in increased expression of ERO1A mRNA (PMID 27188386)
- [NOG protein co-treated with mercuric bromide co-treated with the compound co-treated with 4-(5-benzo(1,3)dioxol-5-yl-4-pyridin-2-yl-1H-imidazol-2-yl)benzamide] results in decreased expression of ERO1B mRNA (PMID 27188386)
- [NOG protein co-treated with Phenylmercuric Acetate co-treated with the compound co-treated with 4-(5-benzo(1,3)dioxol-5-yl-4-pyridin-2-yl-1H-imidazol-2-yl)benzamide] results in decreased expression of ERO1B mRNA (PMID 27188386)
- [NOG protein co-treated with trichostatin A co-treated with the compound co-treated with 4-(5-benzo(1,3)dioxol-5-yl-4-pyridin-2-yl-1H-imidazol-2-yl)benzamide] results in decreased expression of ERO1B mRNA (PMID 27188386)
- [NOG protein co-treated with entinostat co-treated with the compound co-treated with 4-(5-benzo(1,3)dioxol-5-yl-4-pyridin-2-yl-1H-imidazol-2-yl)benzamide] results in decreased expression of ERP27 mRNA (PMID 27188386)
- [NOG protein co-treated with mercuric bromide co-treated with the compound co-treated with 4-(5-benzo(1,3)dioxol-5-yl-4-pyridin-2-yl-1H-imidazol-2-yl)benzamide] results in increased expression of ERP27 mRNA (PMID 27188386)
- [NOG protein co-treated with Panobinostat co-treated with the compound co-treated with 4-(5-benzo(1,3)dioxol-5-yl-4-pyridin-2-yl-1H-imidazol-2-yl)benzamide] results in increased expression of ERP27 mRNA (PMID 27188386)
- [NOG protein co-treated with p-Chloromercuribenzoic Acid co-treated with the compound co-treated with 4-(5-benzo(1,3)dioxol-5-yl-4-pyridin-2-yl-1H-imidazol-2-yl)benzamide] results in increased expression of ERP27 mRNA (PMID 27188386)
- [NOG protein co-treated with Phenylmercuric Acetate co-treated with the compound co-treated with 4-(5-benzo(1,3)dioxol-5-yl-4-pyridin-2-yl-1H-imidazol-2-yl)benzamide] results in increased expression of ERP27 mRNA (PMID 27188386)
- [NOG protein co-treated with trichostatin A co-treated with the compound co-treated with 4-(5-benzo(1,3)dioxol-5-yl-4-pyridin-2-yl-1H-imidazol-2-yl)benzamide] results in increased expression of ERP27 mRNA (PMID 27188386)
- [NOG protein co-treated with Valproic Acid co-treated with the compound co-treated with 4-(5-benzo(1,3)dioxol-5-yl-4-pyridin-2-yl-1H-imidazol-2-yl)benzamide] results in increased expression of ERP27 mRNA (PMID 27188386)
- [NOG protein co-treated with Vorinostat co-treated with the compound co-treated with 4-(5-benzo(1,3)dioxol-5-yl-4-pyridin-2-yl-1H-imidazol-2-yl)benzamide] results in increased expression of ERP27 mRNA (PMID 27188386)
- [NOG protein co-treated with entinostat co-treated with the compound co-treated with 4-(5-benzo(1,3)dioxol-5-yl-4-pyridin-2-yl-1H-imidazol-2-yl)benzamide] results in decreased expression of ERP44 mRNA (PMID 27188386)
- [NOG protein co-treated with trichostatin A co-treated with the compound co-treated with 4-(5-benzo(1,3)dioxol-5-yl-4-pyridin-2-yl-1H-imidazol-2-yl)benzamide] results in decreased expression of ERRFI1 mRNA (PMID 27188386)
- [NOG protein co-treated with belinostat co-treated with the compound co-treated with 4-(5-benzo(1,3)dioxol-5-yl-4-pyridin-2-yl-1H-imidazol-2-yl)benzamide] results in increased expression of ERVH48-1 mRNA (PMID 27188386)
- [NOG protein co-treated with entinostat co-treated with the compound co-treated with 4-(5-benzo(1,3)dioxol-5-yl-4-pyridin-2-yl-1H-imidazol-2-yl)benzamide] results in increased expression of ERVH48-1 mRNA (PMID 27188386)
- [NOG protein co-treated with Panobinostat co-treated with the compound co-treated with 4-(5-benzo(1,3)dioxol-5-yl-4-pyridin-2-yl-1H-imidazol-2-yl)benzamide] results in increased expression of ERVH48-1 mRNA (PMID 27188386)
- [NOG protein co-treated with trichostatin A co-treated with the compound co-treated with 4-(5-benzo(1,3)dioxol-5-yl-4-pyridin-2-yl-1H-imidazol-2-yl)benzamide] results in increased expression of ERVH48-1 mRNA (PMID 27188386)
- [NOG protein co-treated with Valproic Acid co-treated with the compound co-treated with 4-(5-benzo(1,3)dioxol-5-yl-4-pyridin-2-yl-1H-imidazol-2-yl)benzamide] results in increased expression of ERVH48-1 mRNA (PMID 27188386)
- [NOG protein co-treated with Valproic Acid co-treated with the compound co-treated with 4-(5-benzo(1,3)dioxol-5-yl-4-pyridin-2-yl-1H-imidazol-2-yl)benzamide] results in increased expression of ERVMER34-1 mRNA (PMID 27188386)
- [NOG protein co-treated with entinostat co-treated with the compound co-treated with 4-(5-benzo(1,3)dioxol-5-yl-4-pyridin-2-yl-1H-imidazol-2-yl)benzamide] results in increased expression of ERVMER61-1 mRNA (PMID 27188386)
- [NOG protein co-treated with mercuric bromide co-treated with the compound co-treated with 4-(5-benzo(1,3)dioxol-5-yl-4-pyridin-2-yl-1H-imidazol-2-yl)benzamide] results in increased expression of ERVMER61-1 mRNA (PMID 27188386)
- [NOG protein co-treated with Panobinostat co-treated with the compound co-treated with 4-(5-benzo(1,3)dioxol-5-yl-4-pyridin-2-yl-1H-imidazol-2-yl)benzamide] results in increased expression of ERVMER61-1 mRNA (PMID 27188386)
- [NOG protein co-treated with Phenylmercuric Acetate co-treated with the compound co-treated with 4-(5-benzo(1,3)dioxol-5-yl-4-pyridin-2-yl-1H-imidazol-2-yl)benzamide] results in increased expression of ERVMER61-1 mRNA (PMID 27188386)
- [NOG protein co-treated with Valproic Acid co-treated with the compound co-treated with 4-(5-benzo(1,3)dioxol-5-yl-4-pyridin-2-yl-1H-imidazol-2-yl)benzamide] results in increased expression of ERVMER61-1 mRNA (PMID 27188386)
- [NOG protein co-treated with Valproic Acid co-treated with the compound co-treated with 4-(5-benzo(1,3)dioxol-5-yl-4-pyridin-2-yl-1H-imidazol-2-yl)benzamide] results in increased expression of ERVW-1 mRNA (PMID 27188386)
- [NOG protein co-treated with trichostatin A co-treated with the compound co-treated with 4-(5-benzo(1,3)dioxol-5-yl-4-pyridin-2-yl-1H-imidazol-2-yl)benzamide] results in decreased expression of ESCO1 mRNA (PMID 27188386)
- [NOG protein co-treated with trichostatin A co-treated with the compound co-treated with 4-(5-benzo(1,3)dioxol-5-yl-4-pyridin-2-yl-1H-imidazol-2-yl)benzamide] results in decreased expression of ESCO2 mRNA (PMID 27188386)
- [NOG protein co-treated with belinostat co-treated with the compound co-treated with 4-(5-benzo(1,3)dioxol-5-yl-4-pyridin-2-yl-1H-imidazol-2-yl)benzamide] results in increased expression of ESRG mRNA (PMID 27188386)
- [NOG protein co-treated with entinostat co-treated with the compound co-treated with 4-(5-benzo(1,3)dioxol-5-yl-4-pyridin-2-yl-1H-imidazol-2-yl)benzamide] results in increased expression of ESRG mRNA (PMID 27188386)
- [NOG protein co-treated with Panobinostat co-treated with the compound co-treated with 4-(5-benzo(1,3)dioxol-5-yl-4-pyridin-2-yl-1H-imidazol-2-yl)benzamide] results in increased expression of ESRG mRNA (PMID 27188386)
- [NOG protein co-treated with Phenylmercuric Acetate co-treated with the compound co-treated with 4-(5-benzo(1,3)dioxol-5-yl-4-pyridin-2-yl-1H-imidazol-2-yl)benzamide] results in decreased expression of ESRG mRNA (PMID 27188386)
- [NOG protein co-treated with trichostatin A co-treated with the compound co-treated with 4-(5-benzo(1,3)dioxol-5-yl-4-pyridin-2-yl-1H-imidazol-2-yl)benzamide] results in increased expression of ESRG mRNA (PMID 27188386)
- [NOG protein co-treated with entinostat co-treated with the compound co-treated with 4-(5-benzo(1,3)dioxol-5-yl-4-pyridin-2-yl-1H-imidazol-2-yl)benzamide] results in increased expression of ESRP1 mRNA (PMID 27188386)
- [NOG protein co-treated with Panobinostat co-treated with the compound co-treated with 4-(5-benzo(1,3)dioxol-5-yl-4-pyridin-2-yl-1H-imidazol-2-yl)benzamide] results in increased expression of ESRP1 mRNA (PMID 27188386)
- [NOG protein co-treated with trichostatin A co-treated with the compound co-treated with 4-(5-benzo(1,3)dioxol-5-yl-4-pyridin-2-yl-1H-imidazol-2-yl)benzamide] results in increased expression of ESRP1 mRNA (PMID 27188386)
- [NOG protein co-treated with Valproic Acid co-treated with the compound co-treated with 4-(5-benzo(1,3)dioxol-5-yl-4-pyridin-2-yl-1H-imidazol-2-yl)benzamide] results in increased expression of ESRP1 mRNA (PMID 27188386)
- [NOG protein co-treated with entinostat co-treated with the compound co-treated with 4-(5-benzo(1,3)dioxol-5-yl-4-pyridin-2-yl-1H-imidazol-2-yl)benzamide] results in increased expression of ESRP2 mRNA (PMID 27188386)
- [NOG protein co-treated with mercuric bromide co-treated with the compound co-treated with 4-(5-benzo(1,3)dioxol-5-yl-4-pyridin-2-yl-1H-imidazol-2-yl)benzamide] results in increased expression of ESRP2 mRNA (PMID 27188386)
- [NOG protein co-treated with Panobinostat co-treated with the compound co-treated with 4-(5-benzo(1,3)dioxol-5-yl-4-pyridin-2-yl-1H-imidazol-2-yl)benzamide] results in increased expression of ESRP2 mRNA (PMID 27188386)
- [NOG protein co-treated with Phenylmercuric Acetate co-treated with the compound co-treated with 4-(5-benzo(1,3)dioxol-5-yl-4-pyridin-2-yl-1H-imidazol-2-yl)benzamide] results in increased expression of ESRP2 mRNA (PMID 27188386)
- [NOG protein co-treated with trichostatin A co-treated with the compound co-treated with 4-(5-benzo(1,3)dioxol-5-yl-4-pyridin-2-yl-1H-imidazol-2-yl)benzamide] results in increased expression of ESRP2 mRNA (PMID 27188386)
- [NOG protein co-treated with Valproic Acid co-treated with the compound co-treated with 4-(5-benzo(1,3)dioxol-5-yl-4-pyridin-2-yl-1H-imidazol-2-yl)benzamide] results in increased expression of ESRP2 mRNA (PMID 27188386)
- [NOG protein co-treated with Phenylmercuric Acetate co-treated with the compound co-treated with 4-(5-benzo(1,3)dioxol-5-yl-4-pyridin-2-yl-1H-imidazol-2-yl)benzamide] results in increased expression of ESRRG mRNA (PMID 27188386)
- [NOG protein co-treated with Valproic Acid co-treated with the compound co-treated with 4-(5-benzo(1,3)dioxol-5-yl-4-pyridin-2-yl-1H-imidazol-2-yl)benzamide] results in increased expression of ESRRG mRNA (PMID 27188386)
- [NOG protein co-treated with Vorinostat co-treated with the compound co-treated with 4-(5-benzo(1,3)dioxol-5-yl-4-pyridin-2-yl-1H-imidazol-2-yl)benzamide] results in increased expression of ESRRG mRNA (PMID 27188386)
- [NOG protein co-treated with Phenylmercuric Acetate co-treated with the compound co-treated with 4-(5-benzo(1,3)dioxol-5-yl-4-pyridin-2-yl-1H-imidazol-2-yl)benzamide] results in increased expression of ESYT2 mRNA (PMID 27188386)
- [NOG protein co-treated with trichostatin A co-treated with the compound co-treated with 4-(5-benzo(1,3)dioxol-5-yl-4-pyridin-2-yl-1H-imidazol-2-yl)benzamide] results in increased expression of ESYT2 mRNA (PMID 27188386)
- [NOG protein co-treated with Valproic Acid co-treated with the compound co-treated with 4-(5-benzo(1,3)dioxol-5-yl-4-pyridin-2-yl-1H-imidazol-2-yl)benzamide] results in increased expression of ESYT2 mRNA (PMID 27188386)
- [NOG protein co-treated with entinostat co-treated with the compound co-treated with 4-(5-benzo(1,3)dioxol-5-yl-4-pyridin-2-yl-1H-imidazol-2-yl)benzamide] results in increased expression of ESYT3 mRNA (PMID 27188386)
- [NOG protein co-treated with p-Chloromercuribenzoic Acid co-treated with the compound co-treated with 4-(5-benzo(1,3)dioxol-5-yl-4-pyridin-2-yl-1H-imidazol-2-yl)benzamide] results in decreased expression of ETAA1 mRNA (PMID 27188386)
- [NOG protein co-treated with Phenylmercuric Acetate co-treated with the compound co-treated with 4-(5-benzo(1,3)dioxol-5-yl-4-pyridin-2-yl-1H-imidazol-2-yl)benzamide] results in decreased expression of ETFBKMT mRNA (PMID 27188386)
- [NOG protein co-treated with Phenylmercuric Acetate co-treated with the compound co-treated with 4-(5-benzo(1,3)dioxol-5-yl-4-pyridin-2-yl-1H-imidazol-2-yl)benzamide] results in increased expression of ETFDH mRNA (PMID 27188386)
- [NOG protein co-treated with Valproic Acid co-treated with the compound co-treated with 4-(5-benzo(1,3)dioxol-5-yl-4-pyridin-2-yl-1H-imidazol-2-yl)benzamide] results in increased expression of ETFDH mRNA (PMID 27188386)
- [NOG protein co-treated with trichostatin A co-treated with the compound co-treated with 4-(5-benzo(1,3)dioxol-5-yl-4-pyridin-2-yl-1H-imidazol-2-yl)benzamide] results in decreased expression of ETFRF1 mRNA (PMID 27188386)
- [NOG protein co-treated with Valproic Acid co-treated with the compound co-treated with 4-(5-benzo(1,3)dioxol-5-yl-4-pyridin-2-yl-1H-imidazol-2-yl)benzamide] results in increased expression of ETHE1 mRNA (PMID 27188386)
- [NOG protein co-treated with entinostat co-treated with the compound co-treated with 4-(5-benzo(1,3)dioxol-5-yl-4-pyridin-2-yl-1H-imidazol-2-yl)benzamide] results in increased expression of ETNK1 mRNA (PMID 27188386)
- [NOG protein co-treated with mercuric bromide co-treated with the compound co-treated with 4-(5-benzo(1,3)dioxol-5-yl-4-pyridin-2-yl-1H-imidazol-2-yl)benzamide] results in increased expression of ETNK1 mRNA (PMID 27188386)
- [NOG protein co-treated with methylmercuric chloride co-treated with the compound co-treated with 4-(5-benzo(1,3)dioxol-5-yl-4-pyridin-2-yl-1H-imidazol-2-yl)benzamide] results in increased expression of ETNK1 mRNA (PMID 27188386)
- [NOG protein co-treated with Panobinostat co-treated with the compound co-treated with 4-(5-benzo(1,3)dioxol-5-yl-4-pyridin-2-yl-1H-imidazol-2-yl)benzamide] results in increased expression of ETNK1 mRNA (PMID 27188386)
- [NOG protein co-treated with Phenylmercuric Acetate co-treated with the compound co-treated with 4-(5-benzo(1,3)dioxol-5-yl-4-pyridin-2-yl-1H-imidazol-2-yl)benzamide] results in increased expression of ETNK1 mRNA (PMID 27188386)
- [NOG protein co-treated with trichostatin A co-treated with the compound co-treated with 4-(5-benzo(1,3)dioxol-5-yl-4-pyridin-2-yl-1H-imidazol-2-yl)benzamide] results in increased expression of ETNK1 mRNA (PMID 27188386)
- [NOG protein co-treated with Valproic Acid co-treated with the compound co-treated with 4-(5-benzo(1,3)dioxol-5-yl-4-pyridin-2-yl-1H-imidazol-2-yl)benzamide] results in increased expression of ETNK1 mRNA (PMID 27188386)
- [NOG protein co-treated with Vorinostat co-treated with the compound co-treated with 4-(5-benzo(1,3)dioxol-5-yl-4-pyridin-2-yl-1H-imidazol-2-yl)benzamide] results in increased expression of ETNK1 mRNA (PMID 27188386)
- [NOG protein co-treated with entinostat co-treated with the compound co-treated with 4-(5-benzo(1,3)dioxol-5-yl-4-pyridin-2-yl-1H-imidazol-2-yl)benzamide] results in increased expression of ETNPPL mRNA (PMID 27188386)
- [NOG protein co-treated with Valproic Acid co-treated with the compound co-treated with 4-(5-benzo(1,3)dioxol-5-yl-4-pyridin-2-yl-1H-imidazol-2-yl)benzamide] results in increased expression of ETNPPL mRNA (PMID 27188386)
- [NOG protein co-treated with belinostat co-treated with the compound co-treated with 4-(5-benzo(1,3)dioxol-5-yl-4-pyridin-2-yl-1H-imidazol-2-yl)benzamide] results in increased expression of ETS1 mRNA (PMID 27188386)
- [NOG protein co-treated with mercuric bromide co-treated with the compound co-treated with 4-(5-benzo(1,3)dioxol-5-yl-4-pyridin-2-yl-1H-imidazol-2-yl)benzamide] results in increased expression of ETS1 mRNA (PMID 27188386)
- [NOG protein co-treated with Panobinostat co-treated with the compound co-treated with 4-(5-benzo(1,3)dioxol-5-yl-4-pyridin-2-yl-1H-imidazol-2-yl)benzamide] results in increased expression of ETS1 mRNA (PMID 27188386)
- [NOG protein co-treated with Phenylmercuric Acetate co-treated with the compound co-treated with 4-(5-benzo(1,3)dioxol-5-yl-4-pyridin-2-yl-1H-imidazol-2-yl)benzamide] results in increased expression of ETS1 mRNA (PMID 27188386)
- [NOG protein co-treated with trichostatin A co-treated with the compound co-treated with 4-(5-benzo(1,3)dioxol-5-yl-4-pyridin-2-yl-1H-imidazol-2-yl)benzamide] results in increased expression of ETS1 mRNA (PMID 27188386)
- [NOG protein co-treated with Valproic Acid co-treated with the compound co-treated with 4-(5-benzo(1,3)dioxol-5-yl-4-pyridin-2-yl-1H-imidazol-2-yl)benzamide] results in increased expression of ETS1 mRNA (PMID 27188386)
- [NOG protein co-treated with Vorinostat co-treated with the compound co-treated with 4-(5-benzo(1,3)dioxol-5-yl-4-pyridin-2-yl-1H-imidazol-2-yl)benzamide] results in increased expression of ETS1 mRNA (PMID 27188386)
- [NOG protein co-treated with Panobinostat co-treated with the compound co-treated with 4-(5-benzo(1,3)dioxol-5-yl-4-pyridin-2-yl-1H-imidazol-2-yl)benzamide] results in decreased expression of ETV1 mRNA (PMID 27188386)
- [NOG protein co-treated with Phenylmercuric Acetate co-treated with the compound co-treated with 4-(5-benzo(1,3)dioxol-5-yl-4-pyridin-2-yl-1H-imidazol-2-yl)benzamide] results in decreased expression of ETV1 mRNA (PMID 27188386)
- [NOG protein co-treated with trichostatin A co-treated with the compound co-treated with 4-(5-benzo(1,3)dioxol-5-yl-4-pyridin-2-yl-1H-imidazol-2-yl)benzamide] results in decreased expression of ETV1 mRNA (PMID 27188386)
- [NOG protein co-treated with Valproic Acid co-treated with the compound co-treated with 4-(5-benzo(1,3)dioxol-5-yl-4-pyridin-2-yl-1H-imidazol-2-yl)benzamide] results in decreased expression of ETV1 mRNA (PMID 27188386)
- [NOG protein co-treated with entinostat co-treated with the compound co-treated with 4-(5-benzo(1,3)dioxol-5-yl-4-pyridin-2-yl-1H-imidazol-2-yl)benzamide] results in increased expression of ETV4 mRNA (PMID 27188386)
- [NOG protein co-treated with trichostatin A co-treated with the compound co-treated with 4-(5-benzo(1,3)dioxol-5-yl-4-pyridin-2-yl-1H-imidazol-2-yl)benzamide] results in decreased expression of ETV5 mRNA (PMID 27188386)
- [NOG protein co-treated with Valproic Acid co-treated with the compound co-treated with 4-(5-benzo(1,3)dioxol-5-yl-4-pyridin-2-yl-1H-imidazol-2-yl)benzamide] results in decreased expression of ETV5 mRNA (PMID 27188386)
- [NOG protein co-treated with trichostatin A co-treated with the compound co-treated with 4-(5-benzo(1,3)dioxol-5-yl-4-pyridin-2-yl-1H-imidazol-2-yl)benzamide] results in decreased expression of ETV6 mRNA (PMID 27188386)
- [NOG protein co-treated with Phenylmercuric Acetate co-treated with the compound co-treated with 4-(5-benzo(1,3)dioxol-5-yl-4-pyridin-2-yl-1H-imidazol-2-yl)benzamide] results in increased expression of EVA1B mRNA (PMID 27188386)
- [NOG protein co-treated with mercuric bromide co-treated with the compound co-treated with 4-(5-benzo(1,3)dioxol-5-yl-4-pyridin-2-yl-1H-imidazol-2-yl)benzamide] results in decreased expression of EVC2 mRNA (PMID 27188386)
- [NOG protein co-treated with Phenylmercuric Acetate co-treated with the compound co-treated with 4-(5-benzo(1,3)dioxol-5-yl-4-pyridin-2-yl-1H-imidazol-2-yl)benzamide] results in decreased expression of EVC2 mRNA (PMID 27188386)
- [NOG protein co-treated with Phenylmercuric Acetate co-treated with the compound co-treated with 4-(5-benzo(1,3)dioxol-5-yl-4-pyridin-2-yl-1H-imidazol-2-yl)benzamide] results in decreased expression of EVL mRNA (PMID 27188386)
- [NOG protein co-treated with trichostatin A co-treated with the compound co-treated with 4-(5-benzo(1,3)dioxol-5-yl-4-pyridin-2-yl-1H-imidazol-2-yl)benzamide] results in decreased expression of EWSR1 mRNA (PMID 27188386)
- [NOG protein co-treated with Vorinostat co-treated with the compound co-treated with 4-(5-benzo(1,3)dioxol-5-yl-4-pyridin-2-yl-1H-imidazol-2-yl)benzamide] results in decreased expression of EWSR1 mRNA (PMID 27188386)
- [NOG protein co-treated with mercuric bromide co-treated with the compound co-treated with 4-(5-benzo(1,3)dioxol-5-yl-4-pyridin-2-yl-1H-imidazol-2-yl)benzamide] results in decreased expression of EXD3 mRNA (PMID 27188386)
- [NOG protein co-treated with Phenylmercuric Acetate co-treated with the compound co-treated with 4-(5-benzo(1,3)dioxol-5-yl-4-pyridin-2-yl-1H-imidazol-2-yl)benzamide] results in decreased expression of EXD3 mRNA (PMID 27188386)
- [NOG protein co-treated with Valproic Acid co-treated with the compound co-treated with 4-(5-benzo(1,3)dioxol-5-yl-4-pyridin-2-yl-1H-imidazol-2-yl)benzamide] results in decreased expression of EXD3 mRNA (PMID 27188386)
- [NOG protein co-treated with Valproic Acid co-treated with the compound co-treated with 4-(5-benzo(1,3)dioxol-5-yl-4-pyridin-2-yl-1H-imidazol-2-yl)benzamide] results in decreased expression of EXO5 mRNA (PMID 27188386)
- [NOG protein co-treated with Valproic Acid co-treated with the compound co-treated with 4-(5-benzo(1,3)dioxol-5-yl-4-pyridin-2-yl-1H-imidazol-2-yl)benzamide] results in increased expression of EXOC4 mRNA (PMID 27188386)
- [NOG protein co-treated with trichostatin A co-treated with the compound co-treated with 4-(5-benzo(1,3)dioxol-5-yl-4-pyridin-2-yl-1H-imidazol-2-yl)benzamide] results in decreased expression of EXOC5 mRNA (PMID 27188386)
- [NOG protein co-treated with Valproic Acid co-treated with the compound co-treated with 4-(5-benzo(1,3)dioxol-5-yl-4-pyridin-2-yl-1H-imidazol-2-yl)benzamide] results in decreased expression of EXOC5 mRNA (PMID 27188386)
- [NOG protein co-treated with trichostatin A co-treated with the compound co-treated with 4-(5-benzo(1,3)dioxol-5-yl-4-pyridin-2-yl-1H-imidazol-2-yl)benzamide] results in decreased expression of EXOC6 mRNA (PMID 27188386)
- [NOG protein co-treated with p-Chloromercuribenzoic Acid co-treated with the compound co-treated with 4-(5-benzo(1,3)dioxol-5-yl-4-pyridin-2-yl-1H-imidazol-2-yl)benzamide] results in decreased expression of EXOC7 mRNA (PMID 27188386)
- [NOG protein co-treated with Valproic Acid co-treated with the compound co-treated with 4-(5-benzo(1,3)dioxol-5-yl-4-pyridin-2-yl-1H-imidazol-2-yl)benzamide] results in decreased expression of EXOC7 mRNA (PMID 27188386)

Compound: dorsomorphin (MeSH C516138)
